# follitropin subunit beta
KEGG ortholog K05250
Symbol: FSHB

Pathways
- cAMP signaling pathway (map04024)
- Neuroactive ligand-receptor interaction (map04080)
- Hormone signaling (map04081)
- map04900 (map04900)
- GnRH signaling pathway (map04912)
- Ovarian steroidogenesis (map04913)

Diseases
- Hypogonadotropic hypogonadism (H00255)
- Isolated follicle-stimulating hormone deficiency (H01253)

Functional classification
- KEGG Orthology (KO) > Brite Hierarchies > Protein families: signaling and cellular processes > Cytokines and neuropeptides
- Cytokines and neuropeptides > Neuropeptides > GPCR binding

Genes in model organisms
- Homo sapiens (human): FSHB
- Mus musculus (house mouse): Fshb
- Rattus norvegicus (rat): Fshb

Cross-references
- GO: 0016913

References
- Keene JL et al. Expression of biologically active human follitropin in Chinese hamster ovary cells. J Biol Chem 264:4769-75 (1989) PMID:2494176
- Ulloa-Aguirre A and Timossi C. Structure-function relationship of follicle-stimulating hormone and its receptor. Hum Reprod Update 4:260-83 (1998) PMID:9741710
